Possible Homo sapiens genes, matched automatically to the figure's text: PLA2G4A, FADD, PLA2G5, PLA2G4D, PLA2G2F, PLA2G3, PLA2G1B, PLA2G2A, PLA2G2D, PLA2G2E, PLA2G2C, PLA2G12B, PLA2G6, PLA2G7, PLA2G12A, PLA2G4C, PLA2G10, LPP

Caption: Metabolic strategy in evolved strains lacking the aas-lplT operon. Proposed phosphatidylethanolamine (PtdEtn) metabolism model in PB12 and PB13 strains where the deletion of aas-lplT operon is responsible of the lack of the 2-acyl-GPE cycle that in turn was apparently replaced with the utilization of the degradation pathway. In these evolved strains two additional mutations were detected: in the glpT and dhaM genes. At least the glpT mutation could be playing a role in these strains for PtdEtn utilization and faster growth on glucose. The abbreviations are as follows: phosphatidylethanolamine (PtdEtn), 2-acyl-glycerophosphatidylethanolamine (2-acyl-GPE), fatty acid (FA), Lipoprotein (Lpp), acylated lipoprotein (Acyl-Lpp), Apolipoprotein N-acyltransferase (Lnt), phospholipase A type 2 (PLA2), phosphatidylethanolamine transporter in the 2-acyl-GPE cycle (MsbA), lysophospholipid transporter (LplT), 1-acylglycerol-3-phosphate O-acyltransferase (PlsC), 2-acylglycerophosphoethanolamine acyltransferase/acyl-ACP synthetase (Aas), acyl-ACP synthetase activity (ACP), 2-acylglycerophosphoethanolamine acyltransferase activity (ACS), glycerophosphoryl diester phosphodiesterase (GlpQ), fatty acyl-CoA synthetase (FadD), glycerol-3-phosphate:phosphate antiporter (GlpT)
Paper: Deletion of the 2-acyl-glycerophosphoethanolamine cycle improve glucose metabolism in Escherichia coli strains employed for overproduction of aromatic compounds. César Aguilar, et al. Microb Cell Fact. 2015;14:194. PMC4666226, F7
Pathway figure: Metabolic strategy in evolved strains lacking the aas-lplT operon
